Glra3 (MGI:MGI:95749)
Organism: Mus musculus
Type: Gene Ontology causal activity model

Annotated activities:
- Glra3 acts causally upstream of or within glutamate receptor clustering (occurs in hippocampal neuron; occurs in dendrite) [mutant phenotype: PMID 19723286]
Other statements:
- Glra3 (located in GABA-ergic synapse (part of dendrite; part of hippocampal neuron)) [genetic interaction: PMID 19723286]
- Glra3 (located in glutamatergic synapse (part of dendrite; part of hippocampal neuron)) [mutant phenotype: PMID 19723286]
- Glra3 (located in glutamatergic synapse (part of hippocampus)) [mutant phenotype: PMID 19723286]
- PR:000044498 (located in GABA-ergic synapse (part of dendrite; part of hippocampal neuron)) [genetic interaction: PMID 19723286]